Pathway figure: A Reappraisal of How to Build Modular, Reusable Models of Biological Systems
Paper: A Reappraisal of How to Build Modular, Reusable Models of Biological Systems. Maxwell L. Neal, et al. PLoS Comput Biol. 2014 Oct;10(10):e1003849. PMC4183381, F1

Caption: A: Predefined interfaces applied to publicly-available glycolysis, pentose phosphate pathway (PPP) and tricarboxylic acid cycle (TCA) modules may allow appropriate computational linkage (double-headed arrows) between the first two models but prevent linkage with the third. The interfaces on the glycolysis and PPP models expose codewords representing the concentrations of glucose 6-phosphate (“Gluc6P,” “g6p”), fructose 6-phosphate (“Fruc6P,” “f6p”), and glyceraldehyde 3-phosphate (“Glyc3P,” “g3p”) but conceal the glycolysis model codeword representing pyruvate concentration (“Pyr”), a critical coupling point between the glycolysis and TCA cycle models. B: Using SAIM, all modeling elements are exposed and semantically defined, allowing biologically consistent coupling of the three modeling components at the time of composition.
